# TNR
Organism: Homo sapiens
Identifier: Q92752
Protein name: Tenascin-R

Regulation collected from pathway and interaction resources:
1. VCAN (Versican core protein) acts on TNR [Cellinker, HPRD; PMID 16045811, 9294172]
2. FOXP3 (Forkhead box protein P3) regulates transcription of TNR [HTRIdb; PMID 20554955]
3. Binding partners, no direction known: TNR [HINT, HPRD; PMID 37356715, 9294172]

Intercellular roles and location: adhesion, ecm, extracellular, matrix adhesion, secreted